L-arginine biosynthesis in Synechococcus sp. (strain RCC307)

Class: Amino-acid biosynthesis

Sub-pathway: N(2)-acetyl-L-ornithine from L-glutamate
Step 2 of 4: Acetylglutamate kinase, gene argB (SynRCC307_0886), UniProt A5GSD0, EC 2.7.2.8
  N-acetyl-L-glutamate + ATP = N-acetyl-L-glutamyl 5-phosphate + ADP [RHEA:14629]
  Location: Cytoplasm
  Evidence for the pathway: by sequence model

Sub-pathway: carbamoyl phosphate from bicarbonate
Step 1 of 1: Carbamoyl phosphate synthase small chain, gene carA (SynRCC307_1331), UniProt A5GTM5, EC 6.3.5.5
  hydrogencarbonate + L-glutamine + 2 ATP + H2O = carbamoyl phosphate + L-glutamate + 2 ADP + phosphate + 2 H(+) [RHEA:18633]
  L-glutamine + H2O = L-glutamate + NH4(+) [RHEA:15889]
  Function: Small subunit of the glutamine-dependent carbamoyl phosphate synthetase (CPSase). CPSase catalyzes the formation of carbamoyl phosphate from the ammonia moiety of glutamine, carbonate, and phosphate donated by ATP, constituting the first step of 2 biosynthetic pathways, one leading to arginine and/or urea and the other to pyrimidine nucleotides. The small subunit (glutamine amidotransferase) binds and cleaves glutamine to supply the large subunit with the substrate ammonia.
  Evidence for the pathway: by sequence model

Sub-pathway: L-arginine from L-ornithine and carbamoyl phosphate
Step 2 of 3: Argininosuccinate synthase, gene argG (SynRCC307_2522), UniProt A5GX16, EC 6.3.4.5
  L-citrulline + L-aspartate + ATP = 2-(N(omega)-L-arginino)succinate + AMP + diphosphate + H(+) [RHEA:10932]
  Location: Cytoplasm
  Evidence for the pathway: by sequence model
